Organism: Homo sapiens
Type: enzyme
EC: 1.1.1.146, 1.1.1.201
Location: Endoplasmic reticulum membrane; Single-pass type II membrane protein
General function: Involved in oxidoreductase activity
Specific function: Catalyzes reversibly the conversion of cortisol to the inactive metabolite cortisone. Catalyzes reversibly the conversion of 7-ketocholesterol to 7-beta-hydroxycholesterol. In intact cells, the reaction runs only in one direction, from 7-ketocholesterol to 7-beta-hydroxycholesterol (By similarity).
Domains: adh_short (PF00106)

Reactions
An 11-beta-hydroxysteroid + NADP = an 11-oxosteroid + NADPH (experimental data)
reaction R02836 (experimental data)
reaction R03848 (experimental data)
reaction R04758 (experimental data)
reaction R04840 (experimental data)
reaction R09420 (experimental data)

Associated metabolites
11b-Hydroxyandrost-4-ene-3,17-dione; Adrenosterone; Cortisone; Cortisol; 11-Dehydrocorticosterone; Tetrahydrocorticosterone; 3a,21-Dihydroxy-5b-pregnane-11,20-dione; NADP; NADPH; 7-Ketocholesterol; 7a-Hydroxydehydroepiandrosterone (PMID 17467270); NAD; NADH; Corticosterone; Hydrogen Ion; 4-(Methylnitrosamino)-1-(3-pyridyl)-1-butanone; 4-(Methylnitrosamino)-1-(3-pyridyl)-1-butanol

Pathways
11-beta-hydroxylase deficiency (CYP11B1) (SMP00575); 17-alpha-hydroxylase deficiency (CYP17) (SMP00566); 21-hydroxylase deficiency (CYP21) (SMP00576); 3-Beta-Hydroxysteroid Dehydrogenase Deficiency (SMP00718); Adrenal Hyperplasia Type 3 or Congenital Adrenal Hyperplasia due to 21-hydroxylase Deficiency (SMP00373); Adrenal Hyperplasia Type 5 or Congenital Adrenal Hyperplasia due to 17 Alpha-hydroxylase Deficiency (SMP00372); Androstenedione Metabolism (SMP30406); Apparent mineralocorticoid excess syndrome (SMP00717); Chemical carcinogenesis - DNA adducts (map05204); Congenital Lipoid Adrenal Hyperplasia (CLAH) or Lipoid CAH (SMP00371); Corticosterone methyl oxidase I deficiency (CMO I) (SMP00577); Corticosterone methyl oxidase II deficiency - CMO II (SMP00578); Metabolism of xenobiotics by cytochrome P450 (map00980); Steroid hormone biosynthesis (map00140); Steroidogenesis (SMP00130)

Gene Ontology
Biological process: lung development; small molecule metabolic process; glucocorticoid biosynthetic process
Cellular component: endoplasmic reticulum membrane; integral to membrane
Function: binding; oxidoreductase activity; catalytic activity
Molecular function: nucleotide binding; 11-beta-hydroxysteroid dehydrogenase (NADP+) activity; 11-beta-hydroxysteroid dehydrogenase [NAD(P)] activity
Process: oxidation reduction; metabolic process

References
PMID 19159218, PMID 14702039, PMID 15489334, PMID 16710414, PMID 16959974, PMID 12858176, PMID 1885595, PMID 12414862, PMID 10497248, PMID 15152005, PMID 15513927, PMID 17070044, PMID 17919905, PMID 18485702, PMID 18069989, PMID 18553955, PMID 19217779

Protein: Corticosteroid 11-beta-dehydrogenase isozyme 1 (gene HSD11B1, UniProt P28845, HMDBP00718, locus 1q32-q41); also called 11-DH, 11-beta-HSD1, 11-beta-hydroxysteroid dehydrogenase 1